Model for muscle spindle afferent mechanotransduction
Vesicle-Released Glutamate is Necessary to Maintain Muscle Spindle Afferent Excitability but Not Dynamic Sensitivity in Adult Mice. Kimberly Than, et al. J Physiol. ;599(11):2953-2967. PMC8169621, F5

Schematic of the muscle spindle (top) and potential signaling pathway for synaptic-like vesicle released glutamate (bottom; modified from ()). Muscle stretch opens PIEZO2 which allows both Na+ and Ca++ entry into the cell and is likely one of the primary drivers of membrane depolarization during the dynamic phase of stretch. Ca++ can cause the fusion of glutamate containing synaptic-like vesicles and the released glutamate likely binds to a receptor on the afferent membrane. Potential candidates are a phospholipase-D coupled metabotropic glutamate receptor (PLD mGluR; ()) or metabotropic glutamate receptor 5 (mGluR5; ()). Glutamate binding leads to additional depolarizing current potentially by increasing the activity of voltage-gated sodium channels, possibly NaV1.6, NaV1.7, and/or NaV1.1, which are all located in the afferent endings (). Alternatively, glutamate increases depolarization via another unidentified mechanism. Figure created using BioRender.com.
